Ureidoglycolate (cpd00465) in ModelSEED biochemistry

formula C3H5N2O4, charge -1, mass 133.0; SMILES NC(=O)N[C@@H](O)C(=O)[O-]; InChIKey NWZYYCVIOKVTII-SFOWXEAESA-M

Synonyms: (-)-Ureidoglycolate; (-)-ureidoglycolate; (2S)-(carbamoylamino)(hydroxy)acetate; (S)-(-)-ureidoglycolate; (S)-ureidoglycolate; (S)-Ureidoglycolate; S-(-)-ureidoglycolate; S-ureidoglycolate

KEGG C00603, C05241; MetaCyc CPD-1091; ChEBI 57296; BiGG urdglyc

Formed in:
- H2O + Allantoate <=> Urea + Ureidoglycolate (rxn01746, EC 3.5.3.4)
- NADH + H+ + Oxalurate => NAD + Ureidoglycolate (rxn02102, EC 1.1.1.154, 1.1.1.350)
- NADPH + H+ + Oxalurate => NADP + Ureidoglycolate (rxn02103, EC 1.1.1.154)
- H2O + Ureidoglycine => NH3 + Ureidoglycolate (rxn03842, EC 3.5.3.-, 3.5.3.26)
- 2 H2O + 2 H+ + Allantoate => CO2 + 2 NH3 + Ureidoglycolate (rxn08114, EC 3.5.3.9)
- H2O + CPD-598 <=> NH3 + Ureidoglycolate (rxn31105)
- H2O + H+ + Ureidoglycine <=> NH3 + Ureidoglycolate (rxn35446)
Consumed in:
- H2O + 2 H+ + Ureidoglycolate => CO2 + 2 NH3 + Glyoxalate (rxn00327, EC 3.5.1.116, 3.5.3.19)
- Ureidoglycolate <=> Glyoxalate + Urea (rxn00562, EC 4.3.2.3)
- Ureidoglycolate + NAD-P-OR-NOP <=> H+ + Oxalurate + NADH-P-OR-NOP (rxn20672, EC 1.1.1.154)
- Ureidoglycolate => CO2 + 2 NH3 + Glyoxalate (rxn31102)